Plantago herb (JP19)
KEGG drug D06741

Properties
  Source: Plantago asiatica
  Component: Aucubin, Plantamajoside, Acteoside, Hellicoside, Plantaginin, 6-Hydroxyluteolin-7-glucoside, beta-Sitosterol, Homoplantaginin, Ursolic acid

Efficacy
  Antitussive, Diuretic, Expectorant

Classification
  Therapeutic category of drugs in Japan > 5  Crude drugs and Chinese medicine formulations > 51  Crude drugs > 510  Crude drugs > 5100  Crude drugs
  Classification of Japanese OTC drugs > Agents for respiratory organs > 26 Antitussives and expectorants
  Risk category of Japanese OTC drugs > Third-class OTC drugs > Crude drugs > Plantago herb
  Crude drugs > Dicot plants: asterids > Plantaginaceae (plantain family)
  Drugs listed in the Japanese Pharmacopoeia > Crude drugs

Comment
  Plantaginaceae (plantain family) Plantain herb (flower season)
  Major component: Plantagininl
  Therapeutic category: 5100
  Product: D06741<JP>

Cross-references
  PubChem: 47208392
